GOLPH3 (golgi phosphoprotein 3 (coat-protein))
Signalling relations curated in SPIKE. Organism: Homo sapiens.

Upstream: ATF1 activates (+) GOLPH3 by transcription regulation [Jishage 2003, PMID 12527906]
Interacts with: MYO18A (IP) [PMID 19837035]